GRK5: innate immunity interactions
Curated in InnateDB. Organism: Homo sapiens.

GRK5 autophosphorylates. (phosphorylation reaction; GRK5 as enzyme, GRK5 as enzyme target). protein kinase assay, PMID 9218466
GRK5 phosphorylates ADRB2 (phosphorylation reaction; ADRB2 as enzyme target, GRK5 as enzyme). protein kinase assay, PMID 8288567
GRK5 phosphorylates ADRB2 (phosphorylation reaction; ADRB2 as enzyme target, GRK5 as enzyme). protein kinase assay, PMID 8662852
GRK5 phosphorylates AGTR1 (phosphorylation reaction; AGTR1 as enzyme target, GRK5 as enzyme). protein kinase assay, epithelial cell, embryonic kidney cell line, PMID 8662816
GRK5 phosphorylates CHRM2 (phosphorylation reaction; CHRM2 as enzyme target, GRK5 as enzyme). protein kinase assay, PMID 8288567
GRK5 phosphorylates RHO (phosphorylation reaction; RHO as enzyme target, GRK5 as enzyme). protein kinase assay, PMID 8288567
GRK5 phosphorylates SNCA (phosphorylation reaction; SNCA as enzyme target, GRK5 as enzyme). protein kinase assay, PMID 10852916
GRK5 phosphorylates SNCB (phosphorylation reaction; SNCB as enzyme target, GRK5 as enzyme). protein kinase assay, PMID 10852916
GRK5 phosphorylates SNCG (phosphorylation reaction; SNCG as enzyme target, GRK5 as enzyme). protein kinase assay, PMID 10852916
GRK5 phosphorylates TACR1 (phosphorylation reaction; TACR1 as enzyme target, GRK5 as enzyme). protein kinase assay, PMID 12067742
GRK5 physically associates with ABCF1 (physical association). pull down, epithelial cell, breast adenocarcinoma cell line, PMID 22952844
GRK5 physically associates with ACIN1 (physical association). pull down, epithelial cell, breast adenocarcinoma cell line, PMID 22952844
GRK5 physically associates with ADRB1 (association). coimmunoprecipitation, fibroblast, kidney, PMID 11700307
GRK5 physically associates with AFF4 (physical association). pull down, epithelial cell, breast adenocarcinoma cell line, PMID 22952844
GRK5 physically associates with AKT2 (physical association). pull down, epithelial cell, breast adenocarcinoma cell line, PMID 22952844
GRK5 physically associates with ALYREF (physical association). pull down, epithelial cell, breast adenocarcinoma cell line, PMID 22952844
GRK5 physically associates with ANKFY1 (physical association). pull down, epithelial cell, breast adenocarcinoma cell line, PMID 22952844
GRK5 physically associates with AP2A1 (physical association). pull down, epithelial cell, breast adenocarcinoma cell line, PMID 22952844
GRK5 physically associates with AP3D1 (physical association). pull down, epithelial cell, breast adenocarcinoma cell line, PMID 22952844
GRK5 physically associates with ARF1 (physical association). pull down, epithelial cell, breast adenocarcinoma cell line, PMID 22952844
GRK5 physically associates with AVPR1A (physical association). coimmunoprecipitation, epithelial cell, ovary cell line, PMID 10858434
GRK5 physically associates with AVPR2 (physical association). coimmunoprecipitation, epithelial cell, ovary cell line, PMID 10858434
GRK5 physically associates with BCLAF1 (physical association). pull down, epithelial cell, breast adenocarcinoma cell line, PMID 22952844
GRK5 physically associates with CALM1 (physical association). surface plasmon resonance, PMID 9218466
GRK5 physically associates with CALR (physical association). pull down, epithelial cell, breast adenocarcinoma cell line, PMID 22952844
GRK5 physically associates with CAND2 (physical association). pull down, epithelial cell, breast adenocarcinoma cell line, PMID 22952844
GRK5 physically associates with CKAP5 (physical association). pull down, epithelial cell, breast adenocarcinoma cell line, PMID 22952844
GRK5 physically associates with CLIC1 (physical association). pull down, epithelial cell, breast adenocarcinoma cell line, PMID 22952844
GRK5 physically associates with COPS7A (physical association). pull down, epithelial cell, breast adenocarcinoma cell line, PMID 22952844
GRK5 physically associates with CUL4B (physical association). pull down, epithelial cell, breast adenocarcinoma cell line, PMID 22952844
GRK5 physically associates with CWC (physical association). pull down, epithelial cell, breast adenocarcinoma cell line, PMID 22952844
GRK5 physically associates with DDB1 (physical association). anti bait coimmunoprecipitation, epithelial cell, embryonic kidney cell line, PMID 22952844
GRK5 physically associates with DDB1 (physical association). pull down, epithelial cell, breast adenocarcinoma cell line, PMID 22952844
GRK5 physically associates with DDB1-DDB2-CUL4 complex (physical association). anti tag coimmunoprecipitation, epithelial cell, breast adenocarcinoma cell line, PMID 22952844
GRK5 physically associates with DDB1-DDB2-CUL4-RBX1 complex (physical association). anti tag coimmunoprecipitation, epithelial cell, embryonic kidney cell line, PMID 22952844
GRK5 physically associates with DHX15 (physical association). pull down, epithelial cell, breast adenocarcinoma cell line, PMID 22952844
GRK5 physically associates with DHX30 (physical association). pull down, epithelial cell, breast adenocarcinoma cell line, PMID 22952844
GRK5 physically associates with DHX9 (physical association). pull down, epithelial cell, breast adenocarcinoma cell line, PMID 22952844
GRK5 physically associates with DLST (physical association). pull down, epithelial cell, breast adenocarcinoma cell line, PMID 22952844
GRK5 physically associates with EEF2 (physical association). pull down, epithelial cell, breast adenocarcinoma cell line, PMID 22952844
GRK5 physically associates with EFTUD2 (physical association). pull down, epithelial cell, breast adenocarcinoma cell line, PMID 22952844
GRK5 physically associates with EIF3A (physical association). pull down, epithelial cell, breast adenocarcinoma cell line, PMID 22952844
GRK5 physically associates with FRYL (physical association). pull down, epithelial cell, breast adenocarcinoma cell line, PMID 22952844
GRK5 physically associates with FTSJ3 (physical association). pull down, epithelial cell, breast adenocarcinoma cell line, PMID 22952844
GRK5 physically associates with GEMIN4 (physical association). pull down, epithelial cell, breast adenocarcinoma cell line, PMID 22952844
GRK5 physically associates with GINS4 (physical association). pull down, epithelial cell, breast adenocarcinoma cell line, PMID 22952844
GRK5 physically associates with GIT1 (association). coimmunoprecipitation, fibroblast, kidney, PMID 9826657
GRK5 physically associates with GLG1 (physical association). pull down, epithelial cell, breast adenocarcinoma cell line, PMID 22952844
GRK5 physically associates with GOT1L1 (physical association). pull down, epithelial cell, breast adenocarcinoma cell line, PMID 22952844
GRK5 physically associates with GRWD1 (physical association). pull down, epithelial cell, breast adenocarcinoma cell line, PMID 22952844
GRK5 physically associates with GYS1 (physical association). pull down, epithelial cell, breast adenocarcinoma cell line, PMID 22952844
GRK5 physically associates with HDAC6 (physical association). pull down, epithelial cell, breast adenocarcinoma cell line, PMID 22952844
GRK5 physically associates with HNRNPU (physical association). pull down, epithelial cell, breast adenocarcinoma cell line, PMID 22952844
GRK5 physically associates with HSP90AA1 (physical association). pull down, epithelial cell, breast adenocarcinoma cell line, PMID 22952844
GRK5 physically associates with HSP90AB1 (physical association). pull down, epithelial cell, breast adenocarcinoma cell line, PMID 22952844
GRK5 physically associates with HSPA4 (physical association). pull down, epithelial cell, breast adenocarcinoma cell line, PMID 22952844
GRK5 physically associates with ILF3 (physical association). pull down, epithelial cell, breast adenocarcinoma cell line, PMID 22952844
GRK5 physically associates with KANK1 (physical association). pull down, epithelial cell, breast adenocarcinoma cell line, PMID 22952844
GRK5 physically associates with KANK2 (physical association). pull down, epithelial cell, breast adenocarcinoma cell line, PMID 22952844
GRK5 physically associates with KPNB1 (physical association). pull down, epithelial cell, breast adenocarcinoma cell line, PMID 22952844
GRK5 physically associates with LYZ (physical association). pull down, epithelial cell, breast adenocarcinoma cell line, PMID 22952844
GRK5 physically associates with MADD (physical association). pull down, epithelial cell, breast adenocarcinoma cell line, PMID 22952844
GRK5 physically associates with MAP3K7IP1 (physical association). pull down, epithelial cell, breast adenocarcinoma cell line, PMID 22952844
GRK5 physically associates with MAP4 (physical association). pull down, epithelial cell, breast adenocarcinoma cell line, PMID 22952844
GRK5 physically associates with MMS19 (physical association). pull down, epithelial cell, breast adenocarcinoma cell line, PMID 22952844
GRK5 physically associates with MYCN (physical association). pull down, epithelial cell, breast adenocarcinoma cell line, PMID 22952844
GRK5 physically associates with MYH10 (physical association). pull down, epithelial cell, breast adenocarcinoma cell line, PMID 22952844
GRK5 physically associates with MYH9 (physical association). pull down, epithelial cell, breast adenocarcinoma cell line, PMID 22952844
GRK5 physically associates with MYO1C (physical association). pull down, epithelial cell, breast adenocarcinoma cell line, PMID 22952844
GRK5 physically associates with NAT10 (physical association). pull down, epithelial cell, breast adenocarcinoma cell line, PMID 22952844
GRK5 physically associates with NCL (physical association). pull down, epithelial cell, breast adenocarcinoma cell line, PMID 22952844
GRK5 physically associates with OTUD4 (physical association). pull down, epithelial cell, breast adenocarcinoma cell line, PMID 22952844
GRK5 physically associates with PNN (physical association). pull down, epithelial cell, breast adenocarcinoma cell line, PMID 22952844
GRK5 physically associates with PPIG (physical association). pull down, epithelial cell, breast adenocarcinoma cell line, PMID 22952844
GRK5 physically associates with PSMC1 (physical association). pull down, epithelial cell, breast adenocarcinoma cell line, PMID 22952844
GRK5 physically associates with PSMD2 (physical association). pull down, epithelial cell, breast adenocarcinoma cell line, PMID 22952844
GRK5 physically associates with SAP18 (physical association). pull down, epithelial cell, breast adenocarcinoma cell line, PMID 22952844
GRK5 physically associates with SAPS3 (physical association). pull down, epithelial cell, breast adenocarcinoma cell line, PMID 22952844
GRK5 physically associates with SIN3A (physical association). pull down, epithelial cell, breast adenocarcinoma cell line, PMID 22952844
GRK5 physically associates with SPIN1 (physical association). pull down, epithelial cell, breast adenocarcinoma cell line, PMID 22952844
GRK5 physically associates with SPTAN1 (physical association). pull down, epithelial cell, breast adenocarcinoma cell line, PMID 22952844
GRK5 physically associates with SPTBN1 (physical association). pull down, epithelial cell, breast adenocarcinoma cell line, PMID 22952844
GRK5 physically associates with SRPK1 (physical association). pull down, epithelial cell, breast adenocarcinoma cell line, PMID 22952844
GRK5 physically associates with SRRM2 (physical association). anti tag coimmunoprecipitation, epithelial cell, breast adenocarcinoma cell line, PMID 22952844
GRK5 physically associates with STK38 (physical association). pull down, epithelial cell, breast adenocarcinoma cell line, PMID 22952844
GRK5 physically associates with TCOF1 (physical association). pull down, epithelial cell, breast adenocarcinoma cell line, PMID 22952844
GRK5 physically associates with UBTF4 (physical association). pull down, epithelial cell, breast adenocarcinoma cell line, PMID 22952844
GRK5 physically associates with USP15 (physical association). pull down, epithelial cell, breast adenocarcinoma cell line, PMID 22952844
GRK5 physically associates with WDR22 (physical association). pull down, epithelial cell, breast adenocarcinoma cell line, PMID 22952844
GRK5 physically associates with XRCC5 (physical association). pull down, epithelial cell, breast adenocarcinoma cell line, PMID 22952844
GRK5 physically associates with YWHAG (physical association). pull down, epithelial cell, breast adenocarcinoma cell line, PMID 22952844